Automatic matches of the figure's words to Homo sapiens gene names (unchecked): MT-ATP6, ATP4B, ATP5IF1, ATP5F1E, MT-ATP8, TNFSF14

Caption: Hypothetical model of the regulation of PTOX activity by the proton gradient in higher plants. Under non-saturating light conditions linear electron transport between PSII and PSI takes place and a moderate proton gradient is established across the thylakoid membrane. PTOX cannot operate since it has no access to its substrate plastoquinol. At saturating light intensities linear electron transport is slowed down, the proton gradient and the plastoquinol concentration increases. The stroma gets more alkaline allowing PTOX to associate to the membrane and to catalyze the oxidation of plastoquinol. Production of in a side reaction may trigger a ROS signaling pathway and thereby a stress acclimation response.
Paper: The Dual Role of the Plastid Terminal Oxidase PTOX: Between a Protective and a Pro-oxidant Function. Anja Krieger-Liszkay, et al. Front Plant Sci. 2015;6:1147. PMC4700201, Figure 1
Pathway figure: Hypothetical model of the regulation of PTOX activity by the proton gradient in higher plants
